Organism: Escherichia coli (strain SE11)

Sub-pathway: D-glycero-alpha-D-manno-heptose 7-phosphate and D-glycero-beta-D-manno-heptose 7-phosphate from sedoheptulose 7-phosphate
Step 1 of 1: Phosphoheptose isomerase, gene gmhA (ECSE_0243), UniProt B6HZW0, EC 5.3.1.28
  2 D-sedoheptulose 7-phosphate = D-glycero-alpha-D-manno-heptose 7-phosphate + D-glycero-beta-D-manno-heptose 7-phosphate [RHEA:27489]
  Cofactors: Zn(2+)
  Location: Cytoplasm
  Evidence for the pathway: by sequence model

Pathway: D-glycero-D-manno-heptose 7-phosphate biosynthesis (carbohydrate biosynthesis) in Escherichia coli (strain SE11).
